cell surface glycoprotein CD200 receptor
KEGG ortholog K21668
Symbol: CD200R

## Pathways
* Kaposi sarcoma-associated herpesvirus infection (map05167)

## Genes in model organisms
* Homo sapiens (human): CD200R1, CD200R1L
* Mus musculus (house mouse): Cd200r4, Cd200r2, Cd200r1, Cd200r3
* Rattus norvegicus (rat): Cd200r1l, Cd200r1

## References
* Wright GJ et al. Lymphoid/neuronal cell surface OX2 glycoprotein recognizes a novel receptor on macrophages implicated in the control of their function. Immunity 13:233-42 (2000) doi:10.1016/S1074-7613(00)00023-6
